Signaling by Platelet-derived growth factor
Organism: Homo sapiens
Source: CellPhoneDB v5

Ligand -> receptor pairs (+ joins subunits):
- PDGFB -> PDGFRB (ligand-receptor)
- PDGFB -> PDGFRA (ligand-receptor)
- PDGFB -> PDGFRA+PDGFRB (ligand-receptor)
- PDGFA -> PDGFRA (ligand-receptor)
- PDGFD -> PDGFRB (ligand-receptor)
- PDGFD -> PDGFRA+PDGFRB (ligand-receptor)
- PDGFC -> PDGFRA (ligand-receptor)

Ligand-side genes: PDGFA (Platelet-derived growth factor subunit A); PDGFB (Platelet-derived growth factor subunit B); PDGFC (Platelet-derived growth factor C); PDGFD (Platelet-derived growth factor D)
Receptor genes: PDGFRA (Platelet-derived growth factor receptor alpha); PDGFRB (Platelet-derived growth factor receptor beta)